iECIAI39_1322: Transport Outer Membrane Porin
Organism: Escherichia coli IAI39
20 reactions and 5 genes.

1. Deoxyribose transport via diffusion extracellular to periplasm (DRIBtex)
   Deoxyribose [extracellular space] <-> Deoxyribose [periplasm]
   Genes: phoE or ompN or ompC

2. 3 Phospho D glycerate transport via diffusion extracellular to periplasm (3PGtex)
   3-Phospho-D-glycerate [extracellular space] <-> 3-Phospho-D-glycerate [periplasm]
   Genes: phoE or ompN or ompC

3. Oxaloacetate transport via diffusion extracellular to periplasm (OAAtex), EC 5.3.2.2
   Oxaloacetate [extracellular space] <-> Oxaloacetate [periplasm]
   Genes: ompN or phoE or ompC

4. Tetrathionate transport via diffusion extracellular to periplasm (TETtex)
   Tetrathionate [extracellular space] <-> Tetrathionate [periplasm]
   Genes: phoE or ompN or ompC

5. D Tagatose transport via diffusion extracellular to periplasm (TAGtex)
   D-Tagatose [extracellular space] <-> D-Tagatose [periplasm]
   Genes: phoE or ompN or ompC

6. Cisaconitat transport via diffusion extracellular to periplasm (ACONCtex)
   Cis-Aconitate [extracellular space] <-> Cis-Aconitate [periplasm]
   Genes: phoE or ompN or ompC

7. Aminoimidazole riboside transport via diffusion extracellular to periplasm (AIRStex)
   Aminoimidazole-riboside [extracellular space] <-> Aminoimidazole-riboside [periplasm]
   Genes: phoE or ompN or ompC

8. Salmochelin SX via diffusion extracellular to periplasm (SALCHSXtex)
   Salmochelin-SX [extracellular space] <-> Salmochelin-SX [periplasm]
   Genes: phoE or ompN or ompC

9. Citrate transport via diffusion extracellular to periplasm (ICITtex)
   Isocitrate [extracellular space] <-> Isocitrate [periplasm]
   Genes: phoE or ompN or ompC

10. L cystine transport via diffusion extracellular to periplasm (CYSItex)
   L Cystine [extracellular space] <-> L Cystine [periplasm]
   Genes: phoE or ompN or ompC

11. AEP transport via diffusion extracellular to periplasm (AEPtex)
   2-Aminoethylphosphonate [extracellular space] <-> 2-Aminoethylphosphonate [periplasm]
   Genes: phoE or ompN or ompC

12. D Glycerate 2 phosphate transport via diffusion extracellular to periplasm (2PGtex)
   D-Glycerate 2-phosphate [extracellular space] <-> D-Glycerate 2-phosphate [periplasm]
   Genes: phoE or ompN or ompC

13. Formamide transport via diffusion extracellular to periplasm (FOAMtex)
   Formamide [extracellular space] <-> Formamide [periplasm]
   Genes: phoE or ompN or ompC

14. Cellobiose transport transport via diffusion extracellular to periplasm (CLBtex)
   Cellobiose [extracellular space] <-> Cellobiose [periplasm]
   Genes: phoE or ompF or ompN or ompC

15. Cellobiose transport via permease (CLBtpp)
   Cellobiose [periplasm] -> Cellobiose [cytosol]
   Genes: ECIAI39_1830

16. 3 hydroxyphenylacetic acid transport via diffusion extracellular to periplasm (3hoxpactex)
   3 Hydroxyphenylacetic acid [extracellular space] <-> 3 Hydroxyphenylacetic acid [periplasm]
   Genes: phoE or ompF or ompN or ompC

17. D Galactosamine transport transport via diffusion extracellular to periplasm (GALAMtex)
   D Galactosamine [extracellular space] <-> D Galactosamine [periplasm]
   Genes: phoE or ompF or ompN or ompC

18. Salicin transport transport via diffusion extracellular to periplasm (SALCNtex)
   Salicin [extracellular space] <-> Salicin [periplasm]
   Genes: phoE or ompF or ompN or ompC

19. Salicin transport via permease (SALCtpp)
   Salicin [periplasm] -> Salicin [cytosol]
   Genes: ECIAI39_1830

20. Raffinose transport transport via diffusion extracellular to periplasm (RAFFtex)
   Raffinose [extracellular space] <-> Raffinose [periplasm]
   Genes: phoE or ompF or ompN or ompC

Genes: phoE, ompN, ompC, ompF, ECIAI39_1830